Induction, CYP1A2/CYP1A5 leads to Oxidation, Uroporphyrinogen
Key event relationship 868, AOP-Wiki
Upstream event: Induction, CYP1A2/CYP1A5
Downstream event: Oxidation, Uroporphyrinogen

Taxa (evidence): mouse (high), rat (high), human (high), chicken (high)
Life stages: Adults (high), Juvenile (high)
Sex: Unspecific (high)

Part of:
- Aryl hydrocarbon receptor activation leading to uroporphyria (AOP 131)

Description:
The oxidation of uroporphyrinogen to its corresponding porphyrin (UROX) is preferentially catalyzed by the phase one metabolizing enzyme, CYP1A2, in mammals[1][2] and CYP1A5 in birds[3]. Uroporphyrinogen, an intermediate in heme biosynthesis, is normally converted to coproporphyrinogen by uroporphyrinogen decarboxylase (UROD)[4]; induction of CYP1A2 expression translates to increased protein levels and therefore an increased incidence of binding, and oxidation of uroporphyrinogen, preventing its normally dominant conversion to coproporphyrinogen.

Weight of evidence:
WOE for this KER is moderate.

Biological plausibility:
Uroporphyrinogen has clearly been identified as a substrate of CYP1A2/5, which results in its oxidation to uroporphyrin[1][2][3].

Empirical evidence:
Include consideration of temporal concordance here
UROX activity is increased by inducers of the CYP1A subfamily[4][1] and inhibited by substrates of CYP1A2[2], indicating that uroporphyrinogen binds to the active site of CYP1A2. Furthermore, mice with a higher endogenous level of CYP1A2 are more susceptible to porphyrin accumulation[5] and CYP1A2 knock-out prevents chemical-induced uroporphyria all-together[6][7][8]; therefore, CYP1A2 is essential for UROX. A mild porphyric response was observed in the presence of iron loading and 5-aminolevulinic acid (ALA; a heme precursor) in AHR-/- mice, indicating that CYP1A2 induction is not absolutely necessary, but that constitutive CYP1A2 levels are sufficient for UROX under certain conditions[9].

Uncertainties and inconsistencies:
It is worth noting that Cyp1a2(-/-) knockout mice have up to 40% of the UROX activity of Cyp1a2(+/+) mice[7], suggesting that some UROX activity is CYP1A2-independent. Likewise, transfection of human Cyp1a1, Cyp3a4, Cyp3a5, or Cyp2e1 in insect cells resulted in UROX activity[10], suggesting that UROX can be catalyzed by other CYPs than CYP1A2 both in mouse and human. Additionally, iron overload or other induced pathways can potentially induce UROX [13]. However, it was shown in mice that only CYP1A2-dependent UROX activity is associated with UROD inhibition[7]. No such experiment was conducted in human, therefore, uncertainties remain for that species.
In mice, TCDD can elicit AhR-dependent, CYP1A1/A2-independent mitochondrial ROS production suggesting that general oxidative stress induced independently of CYP1A2 induction may contribute to the resulting overall UROX by TCDD [14].
Phillips et al.[11] were able to generate uroporphyria in a Cyp1A2-/- mouse model that is genetically predisposed (Hfe-/-, Urod-/+, which translates into intrinsic iron-overload and reduced UROD activity) to develop porphyria in the absence of external stimuli; CYP1A2 knockout alone prevented porphyrin accumulation, but with the addition of iron and ALA to the triple knockout, modest porphyria was observed. Therefore, under extreme porphyric conditions, UROX leading to porphyria can occur in the absence of the CYP1A2 enzyme.
Altogether, these results indicate that while CYP1A2 is a major catalysis of UROX activity, other CYPs and/or modulating factors are involved in the pathway.

Known modulating factors:
Iron
Iron status can profoundly modify the level of uroporphyrin accumulation especially in mice. In fact iron overload alone of mice will eventually produce a strong hepatic uroporphyria which is markedly genetically determined and toxicity can be ameliorated by chelators [15-16]. In human suffering from uroporphyrin accumulation, it was found that lowering body iron stores by bleeding or now chelators causes remission [17].
Cycling between the ferrous (Fe2+) and ferric (Fe3+) redox states allows Fe to catalyze the Haber-Weiss reaction, in which highly reactive •OH is generated from H2O2 and O2•−. Thus, by catalyzing the formation of reactive oxygen species, it is suggested that iron can increase the rate at which uroporphyrinogen is oxidized to uroporphyrin and therefore enhance uroporphyrin formation [18].
Ascorbic acid
Ascorbic acid (AA) can prevent uroporphyrin accumulation experimental uroporphyria, but only when hepatic iron stores are normal or mildly elevated [19]. It was shown in chick embryo liver cells that AA could prevent uroporphyrin accumulation caused by treatment with 3,3',4,4'-tetrachlorobiphenyl and 5-aminole-vulinate by competitively inhibiting microsomal CYP1A2-catalyzed oxidation of uroporphyrinogen[20]. Oppositely, in a spontaneous mutant rat that requires dietary AA, hepatic uroporphyrin accumulation caused by treatment with 3-methylcholanthrene or hexachlorobenzene was found to be enhanced when the animals were maintained on a very low AA dietary intake[21].

Quantitative understanding:
Is it known how much change in the first event is needed to impact the second? Are there known modulators of the response-response relationships? Are there models or extrapolation approaches that help describe those relationships?
Correlation between total hepatic uroporphyrin accumulation and hepatic CYP1A2 activities in mice after exposure to TCDD (A), 4-PeCDF (B), PCB 126 (C), or PCB 118 (D). (Source: van Birgelen et al. (1996). Toxicol. Appl. Pharmacol. 138 (1), 98-109.)
UROX is positively correlated with CYP1A2/5 activity[12] but this relationship has not been quantitatively describes. It has been noted however, that a CYP1A2 induction of just 2-fold dramatically induces porphyrin accumulation in iron-loaded mice[5].

Taxonomic applicability:
CYP1A2 catalyzes UROX in mice, rats and humans[1][2][11], as does CYP1A5 in chickens[3] .

References:
- ↑ 1.0 1.1 1.2 1.3 Jacobs, J. M., Sinclair, P. R., Bement, W. J., Lambrecht, R. W., Sinclair, J. F., and Goldstein, J. A. (1989). Oxidation of uroporphyrinogen by methylcholanthrene-induced cytochrome P-450. Essential role of cytochrome P-450d. Biochem. J 258 (1), 247-253.
- ↑ 2.0 2.1 2.2 2.3 Lambrecht, R. W., Sinclair, P. R., Gorman, N., and Sinclair, J. F. (1992). Uroporphyrinogen oxidation catalyzed by reconstituted cytochrome P450IA2. Arch. Biochem. Biophys. 294 (2), 504-510.
- ↑ 3.0 3.1 3.2 Sinclair, P. R., Gorman, N., Walton, H. S., Sinclair, J. F., Lee, C. A., and Rifkind, A. B. (1997). Identification of CYP1A5 as the CYP1A enzyme mainly responsible for uroporphyrinogen oxidation induced by AH receptor ligands in chicken liver and kidney. Drug Metab. Dispos. 25 (7), 779-783.
- ↑ 4.0 4.1 Elder, G. H., and Roberts, A. G. (1995). Uroporphyrinogen decarboxylase. J Bioenerg. Biomembr. 27 (2), 207-214.
- ↑ 5.0 5.1 Gorman, N., Ross, K. L., Walton, H. S., Bement, W. J., Szakacs, J. G., Gerhard, G. S., Dalton, T. P., Nebert, D. W., Eisenstein, R. S., Sinclair, J. F., and Sinclair, P. R. (2002). Uroporphyria in mice: thresholds for hepatic CYP1A2 and iron. Hepatology 35 (4), 912-921.
- ↑ Greaves, P., Clothier, B., Davies, R., Higginson, F. M., Edwards, R. E., Dalton, T. P., Nebert, D. W., and Smith, A. G. (2005) Uroporphyria and hepatic carcinogenesis induced by polychlorinated biphenyls-iron interaction: absence in the Cyp1a2(-/-) knockout mouse. Biochem. Biophys. Res. Commun. 331 (1), 147-152.
- ↑ Sinclair, P. R., Gorman, N., Dalton, T., Walton, H. S., Bement, W. J., Sinclair, J. F., Smith, A. G., and Nebert, D. W. (1998) Uroporphyria produced in mice by iron and 5-aminolaevulinic acid does not occur in Cyp1a2(-/-) null mutant mice. Biochem. J. 330 ( Pt 1), 149-153.
- ↑ Smith, A. G., Clothier, B., Carthew, P., Childs, N. L., Sinclair, P. R., Nebert, D. W., and Dalton, T. P. (2001) Protection of the Cyp1a2(-/-) null mouse against uroporphyria and hepatic injury following exposure to 2,3,7,8-tetrachlorodibenzo-p-dioxin. Toxicol. Appl. Pharmacol. 173 (2), 89-98.
- ↑ Davies, R., Clothier, B., Robinson, S. W., Edwards, R. E., Greaves, P., Luo, J., Gant, T. W., Chernova, T., and Smith, A. G. (2008) Essential role of the AH receptor in the dysfunction of heme metabolism induced by 2,3,7,8-tetrachlorodibenzo-p-dioxin. Chem. Res. Toxicol. 21 (2), 330-340.
- ↑ Sinclair, P. R., Gorman, N., Tsyrlov, I. B., Fuhr, U., Walton, H. S., and Sinclair, J. F. (1998b). Uroporphyrinogen oxidation catalyzed by human cytochromes P450. Drug Metab Dispos. 26 (10), 1019-1025.
- ↑ 11.0 11.1 11.2 Phillips, J. D., Kushner, J. P., Bergonia, H. A., and Franklin, M. R. (2011) Uroporphyria in the Cyp1a2-/- mouse. Blood Cells Mol. Dis. 47 (4), 249-254.
- ↑ van Birgelen, A. P., DeVito, M. J., Akins, J. M., Ross, D. G., Diliberto, J. J., and Birnbaum, L. S. (1996). Relative potencies of polychlorinated dibenzo-p-dioxins, dibenzofurans, and biphenyls derived from hepatic porphyrin accumulation in mice. Toxicol. Appl. Pharmacol. 138 (1), 98-109.
- ↑ Caballes F.R., Sendi, H., and Bonkovsky, H. L. (2012). Hepatitis C, porphyria cutanea tarda and liver iron: an update. Liver Int. 32 (6), 880-893.
-
Senft, A.P., Dalton, T.P., Nebert, D.W., Genter, M.B., Puga, A., Hutchinson, R.J., Kerzee, J.K., Uno, S., and Shertzer, H.G. (2002). Mitochondrial reactive oxygen production is dependent on the aromatic hydrocarbon receptor. Free Radic Biol Med 33, 1268-1278.
-
Smith, A. G., & Francis, J. E. (1993). Genetic variation of iron-induced uroporphyria in mice. Biochemical Journal, 291 (1), 29.
-
Gorman, N., Zaharia, A., Trask, H. S., Szakacs, J. G., Jacobs, N. J., Jacobs, J. M., Sinclair, P. R. (2007). Effect of an oral iron chelator or iron‐deficient diets on uroporphyria in a murine model of porphyria cutanea tarda. Hepatology, 46 (6), 1927-1834.
-
Ippen H. (1977). Treatment of porphyria cutanea tarda by phlebotomy. Semin Hematol.14, 253-9.
-
Fader, K. A., Nault, R., Kirby, M. P., Markous, G., Matthews, J., & Zacharewski, T. R. (2017). Convergence of hepcidin deficiency, systemic iron overloading, heme accumulation, and REV-ERBα/β activation in aryl hydrocarbon receptor-elicited hepatotoxicity. Toxicology and applied pharmacology, 321, 1-17.
-
Gorman, N., Zaharia, A., Trask, H. S., Szakacs, J. G., Jacobs, N. J., Jacobs, J. M., ... & Sinclair, P. R. (2007). Effect of iron and ascorbate on uroporphyria in ascorbate‐requiring mice as a model for porphyria cutanea tarda. Hepatology, 45 (1), 187-194.
-
Sinclair PR, Gorman N, Walton HS, Bement WJ, Jacobs JM, Sinclair JF. (1993). Ascorbic acid inhibition of cytochrome P450-catalyzed uroporphyrin accumulation. Arch Biochem Biophys. 304, 464-470.
-
Sinclair PR, Gorman N, Sinclair JF, Walton HS, Bement WJ, Lambrecht RW. (1995). Ascorbic acid inhibits chemically induced uroporphyria in ascorbate-requiring rats. Hepatology. 22, 565-572.